yybP-ykoY motif regulon
Bacillus subtilis 168, SubtiWiki

Activated targets (2):
- yybP (BSU_40560), unknown: antitermination
- meeY (BSU_13440), manganese resistance protein: antitermination
